Genetic Determinants of Plasma Low-Density Lipoprotein Cholesterol Levels: Monogenicity, Polygenicity, and “Missing” Heritability
Genetic Determinants of Plasma Low-Density Lipoprotein Cholesterol Levels: Monogenicity, Polygenicity, and “Missing” Heritability. Jesús Maria Martín-Campos. Biomedicines. 2021 Nov;9(11):1728. PMC8615680, F1

Role of the main genes associated with plasma levels of low-density lipoprotein cholesterol. Blue arrows indicate the cholesterol exogenous pathway. CM, chylomicron; CMR, chylomicron remnant; FFA, free-fatty acids; HDL, high-density lipoprotein; IDL, intermediate-density lipoprotein; LDL, low-density lipoprotein; VLDL, very low-density lipoprotein. Color codes: red, Apolipoproteins; blue, genes encoding receptors, transporters, or their associated proteins; yellow, genes encoding proteins with an enzymatic function; green, genes encoding transcription factors and transcription modulators; brown or grey, genes encoding regulatory proteins.

Automatic matches of the figure's words to Homo sapiens gene names (unchecked): NPC1L1, ABCG5, ABCG8, ABCB11, SLC22A1, PPP1R3B, GCKR, CYP7A1, SORT1, LRPAP1, LRP2, LRP1, SAR1B, MTTP, LPL, APOE, LDLR, HMGCR, PCSK9, NPC2, NPC1, MYLIP, CAP1, LIPC, ANGPTL3, INSIG2, HNF1A, LDLRAP1, LIPA, CETP, ABCA1, LCAT, LPA, OSBPL7
Automatic matches of the figure's words to Mus musculus gene names (unchecked): Npc1l1, Abcg5, Cm, Abcg8, Abcb11, Slc22a1, Ppp1r3b, Gckr, Cyp7a1, Sort1, Lrpap1, Lrp2, Lrp1, Sar1b, Mttp, Lpl, Apoe, Ldlr, Hmgcr, Pcsk9, Apo, Npc2, Npc1, Mylip, Cap1, Lipc, Angptl3, Insig2, Hnf1a, Ldlrap1, Lipa, Abca1, Lcat, Osbpl7
